Oxidopamine (part 1 of 2)
Rattus norvegicus, Comparative Toxicogenomics Database, MeSH D016627

Oxidopamine results in increased expression of mRNA:
- Atf4, Calr, Cebpb, Ddit3, Dnaja2, Esr1, Herpud1, Hsp90ab1, Hsp90b1, Hspa1l, Hspa4, Hspa5, Hspa8, Hspb1, Hspe1, Lonp1, P4hb, Pdia3, Pdia6, Ppib, Psma2, Psmb2, Psmc4, Sec11c, Serp1, Ssr2, Ssr4, Ubc, Ube2d3 (PMID 12486162)
- Atxn2, Atxn3, Casp1, Casp3, Casp7, Egln1, Park7, Ppid, Prkn, Stub1, Uchl1 (PMID 25129099)
- Avpr2, Drd4, Fgf10, Galr2, Npy, Slc6a3, Tac1 (PMID 15303306)
- Abcc8, Abcc9, Kcnj11, Kcnj8 (PMID 15857625)
- Gclc, Nfe2l2, Nqo1 (PMID 21397656)
- Pdyn, Penk (PMID 12127155)
- Drd2 (PMID 19118628)
- Gad1 (PMID 12077209)
- Gad2 (PMID 19660528)
- Hmox1 (PMID 17676812)
- Nr4a2 (PMID 12929136)
- Pnoc (PMID 19162046)
- Slc1a3 (PMID 15518916)

Oxidopamine results in increased expression of protein:
- Gclc, Hmox1, Nfe2l2, Nos2, Nqo1 (PMID 21397656)
- Abcc8, Abcc9, Kcnj11, Kcnj8 (PMID 15857625)
- Atf4, Ddit3, Hspa5 (PMID 12486162)
- Gfap, Ptgs2, Tnf (PMID 22842585)
- Aifm1, Cycs (PMID 31022188)
- Drd1, Drd2 (PMID 19399396)
- Il1b, Slc6a3 (PMID 34302886)
- Myc, Tp53 (PMID 17368433)
- Bax (PMID 16480889)
- Fosb (PMID 12127155)
- Nr4a2 (PMID 12929136)
- Oma1 (PMID 34971761)
- Penk (PMID 3838946)
- Pomc (PMID 16325000)
- Snca (PMID 22016808)

Oxidopamine results in decreased expression of protein:
- Gclc, Gclm, Gsr, Sod1 (PMID 25446857)
- Dlg1, Dlg4 (PMID 15703272)
- Drd1, Grin2b (PMID 16365282)
- Gfap, Spp1 (PMID 24486959)
- Slc18a2, Syp (PMID 34302886)
- Bcl2 (PMID 16480889)
- Ddc (PMID 20232137)
- Fos (PMID 11031079)
- Gstp1 (PMID 25271104)
- Npy (PMID 3805164)
- Slc40a1 (PMID 19913091)
- Slc6a3 (PMID 20200117)
- Sqstm1 (PMID 28802652)
- Th (PMID 14696016)
- Tor1a (PMID 16325337)

Oxidopamine results in decreased expression of mRNA:
- Galr2, Grin1, Pdgfrb, Slc6a3 (PMID 15518916)
- Nsf, Nsg1, Opa1 (PMID 25129099)
- Drd1, Htr1a (PMID 18707801)
- Oprl1, Pnoc (PMID 19162046)
- Sod1, Th (PMID 11730701)
- Dlg4 (PMID 15703272)
- Drd3 (PMID 7878047)
- Gria2 (PMID 11290405)
- Mir107 (PMID 31778666)
- Pdyn (PMID 15659429)
- Slc40a1 (PMID 19913091)
- Tac1 (PMID 15610165)

Oxidopamine affects the expression of protein:
- Gopc, Grm5 (PMID 33571554)
- Hes1, Notch1 (PMID 31778666)
- Ager (PMID 26902637)

Oxidopamine results in increased activity of protein:
- Casp3, Parp1 (PMID 21397656)
- Casp9 (PMID 21846476)
- Nfe2l2 (PMID 17676812)

Oxidopamine results in increased phosphorylation of protein:
- Mapk1, Mapk3 (PMID 22016808)
- Mapk8, Mapk9 (PMID 25446857)

Oxidopamine results in increased cleavage of protein:
- Casp3, Parp1 (PMID 25446857)
- Casp12 (PMID 34302886)

Oxidopamine results in decreased activity of protein:
- Cat (PMID 16480889)
- Egf (PMID 9324159)
- Prss1 (PMID 34302886)

Oxidopamine affects the localization of protein:
- Dlg1, Dlg4 (PMID 15703272)
- Nfe2l2 (PMID 34302886)

Oxidopamine results in increased expression of protein modified form:
- Casp3, Map1lc3b (PMID 28802652)

Oxidopamine binds to protein:
- Ager (PMID 26902637)

Oxidopamine affects the activity of protein:
- Casp3 (PMID 31778666)

Oxidopamine results in increased degradation of protein:
- Dnaja3 (PMID 22016808)

Oxidopamine results in decreased expression of protein alternative form:
- Grin1 (PMID 16365282)

Oxidopamine results in increased localization of protein:
- Nfe2l2 (PMID 21397656)

Oxidopamine results in increased secretion of protein:
- Slc6a3 (PMID 12929136)

Oxidopamine affects the expression of mRNA:
- Sod2 (PMID 11730701)

Interactions in context:
- 8-(3-chlorostyryl)caffeine inhibits the reaction [[Oxidopamine co-treated with Levodopa] results in increased expression of ADORA2A protein] (PMID 21195062)
- [Oxidopamine co-treated with Levodopa] results in increased expression of ADORA2A mRNA (PMID 15065221)
- [Oxidopamine co-treated with Levodopa] results in increased expression of ADORA2A protein (PMID 21195062)
- Oxidopamine results in increased phosphorylation of and results in increased activity of AKT1 protein (PMID 21397656)
- Resveratrol inhibits the reaction [Oxidopamine results in increased expression of ATF4 protein] (PMID 34302886)
- isoquercitrin inhibits the reaction [Oxidopamine results in increased expression of ATXN2 mRNA] (PMID 25129099)
- Levodopa inhibits the reaction [Oxidopamine results in increased expression of ATXN2 mRNA] (PMID 25129099)
- Rutin inhibits the reaction [Oxidopamine results in increased expression of ATXN2 mRNA] (PMID 25129099)
- isoquercitrin inhibits the reaction [Oxidopamine results in increased expression of ATXN3 mRNA] (PMID 25129099)
- Levodopa inhibits the reaction [Oxidopamine results in increased expression of ATXN3 mRNA] (PMID 25129099)
- Rutin inhibits the reaction [Oxidopamine results in increased expression of ATXN3 mRNA] (PMID 25129099)
- 5,10,15,20-tetrakis(4-sulfonatophenyl)porphyrinato iron(III) chloride inhibits the reaction [Oxidopamine results in increased expression of BAX protein] (PMID 21397656)
- Resveratrol inhibits the reaction [Oxidopamine results in increased expression of BAX protein] (PMID 34302886)
- Tea inhibits the reaction [Oxidopamine results in increased expression of BAX protein] (PMID 16480889)
- 5,10,15,20-tetrakis(4-sulfonatophenyl)porphyrinato iron(III) chloride inhibits the reaction [Oxidopamine results in decreased expression of BCL2 protein] (PMID 21397656)
- salvin inhibits the reaction [Oxidopamine results in decreased expression of BCL2 protein] (PMID 25446857)
- Tea inhibits the reaction [Oxidopamine results in decreased expression of BCL2 protein] (PMID 16480889)
- Levodopa inhibits the reaction [Oxidopamine results in increased expression of CASP1 mRNA] (PMID 25129099)
- Resveratrol inhibits the reaction [Oxidopamine results in increased cleavage of CASP12 protein] (PMID 34302886)
- 3-methyladenine inhibits the reaction [Oxidopamine results in increased expression of CASP3 protein modified form] (PMID 28802652)
- 5,10,15,20-tetrakis(4-sulfonatophenyl)porphyrinato iron(III) chloride inhibits the reaction [Oxidopamine results in increased activity of CASP3 protein] (PMID 21397656)
- Emodin inhibits the reaction [Oxidopamine results in decreased expression of and results in increased cleavage of CASP3 protein] (PMID 34971761)
- Emodin inhibits the reaction [Oxidopamine results in increased activity of CASP3 protein] (PMID 34971761)
- Levodopa inhibits the reaction [Oxidopamine results in increased expression of CASP3 mRNA] (PMID 25129099)
- manganese(III)-tetrakis(4-benzoic acid)porphyrin inhibits the reaction [Oxidopamine results in increased activity of CASP3 protein] (PMID 21846476)
- MDL 201053 inhibits the reaction [Oxidopamine results in increased expression of CASP3 protein modified form] (PMID 28802652)
- MIR107 mRNA affects the reaction [Oxidopamine affects the activity of CASP3 protein] (PMID 31778666)
- Oxidopamine results in decreased expression of and results in increased cleavage of CASP3 protein (PMID 34971761)
- Resveratrol inhibits the reaction [Oxidopamine results in increased cleavage of CASP3 protein] (PMID 34302886)
- Rutin inhibits the reaction [Oxidopamine results in increased expression of CASP3 mRNA] (PMID 25129099)
- salvin inhibits the reaction [Oxidopamine results in increased cleavage of CASP3 protein] (PMID 25446857)
- Levodopa inhibits the reaction [Oxidopamine results in increased expression of CASP7 mRNA] (PMID 25129099)
- Rutin inhibits the reaction [Oxidopamine results in increased expression of CASP7 mRNA] (PMID 25129099)
- Tea inhibits the reaction [Oxidopamine results in decreased activity of CAT protein] (PMID 16480889)
- [Oxidopamine co-treated with Levodopa] results in increased expression of CDK5 protein (PMID 17188499)
- Levodopa inhibits the reaction [Oxidopamine results in decreased expression of DDC protein] (PMID 20232137)
- Resveratrol inhibits the reaction [Oxidopamine results in increased expression of DDIT3 protein] (PMID 34302886)
- sodium bisulfide inhibits the reaction [Oxidopamine results in increased expression of DDIT3 protein] (PMID 33961902)
- [Oxidopamine co-treated with Levodopa] results in increased expression of DLG1 mRNA (PMID 15703272)
- [Oxidopamine co-treated with Levodopa] results in increased expression of DLG1 protein (PMID 15703272)
- [Oxidopamine co-treated with Levodopa] results in increased expression of DLG4 mRNA (PMID 15703272)
- [Oxidopamine co-treated with Levodopa] results in increased expression of DLG4 protein (PMID 15703272)
- Resveratrol inhibits the reaction [Oxidopamine results in decreased expression of DLG4 protein] (PMID 34302886)
- [Levodopa co-treated with Oxidopamine] results in increased expression of DRD1 mRNA (PMID 19118628)
- Levodopa inhibits the reaction [Oxidopamine results in decreased expression of DRD1 protein] (PMID 16365282)
- [Oxidopamine co-treated with levodopa methyl ester] promotes the reaction [Benserazide results in increased expression of DRD1 protein] (PMID 19399396)
- Dopamine promotes the reaction [Oxidopamine binds to DRD2 protein] (PMID 16480889)
- [Oxidopamine co-treated with levodopa methyl ester] inhibits the reaction [Benserazide results in increased expression of DRD2 protein] (PMID 19399396)
- Tea inhibits the reaction [Dopamine promotes the reaction [Oxidopamine binds to DRD2 protein]] (PMID 16480889)
- [Levodopa co-treated with Oxidopamine] results in increased expression of DRD3 mRNA (PMID 17241287)
- [Levodopa co-treated with Oxidopamine] results in increased expression of DRD3 protein (PMID 19118628)
- Oxidopamine inhibits the reaction [7-hydroxy-2-N,N-dipropylaminotetralin binds to DRD3 protein] (PMID 7878047)
- isoquercitrin inhibits the reaction [Oxidopamine results in increased expression of EGLN1 mRNA] (PMID 25129099)
- Levodopa inhibits the reaction [Oxidopamine results in increased expression of EGLN1 mRNA] (PMID 25129099)
- Rutin inhibits the reaction [Oxidopamine results in increased expression of EGLN1 mRNA] (PMID 25129099)
- [Oxidopamine co-treated with Levodopa] results in increased expression of EGR1 mRNA (PMID 9890435)
- Oxidopamine results in increased phosphorylation of and results in increased activity of EIF2A protein (PMID 12486162)
- Oxidopamine results in increased phosphorylation of and results in increased activity of EIF2AK3 protein (PMID 12486162)
- Oxidopamine results in increased phosphorylation of and results in increased activity of ERN1 protein (PMID 12486162)
- GDNF protein inhibits the reaction [Oxidopamine inhibits the reaction [Amphetamine results in increased expression of FOS protein]] (PMID 11031079)
- [Levodopa co-treated with Oxidopamine] results in increased expression of FOS protein (PMID 17329435)
- [Oxidopamine co-treated with Levodopa] results in increased expression of FOS mRNA (PMID 16706847)
- [Oxidopamine co-treated with Levodopa] results in increased expression of FOS protein (PMID 14526427, 16325000)
- Oxidopamine inhibits the reaction [Amphetamine results in increased expression of FOS protein] (PMID 11031079)
- 6-methyl-2-(phenylethynyl)pyridine inhibits the reaction [[Levodopa co-treated with Oxidopamine] results in increased expression of FOSB protein] (PMID 17933546)
- [Levodopa co-treated with Oxidopamine] results in increased expression of FOSB protein (PMID 17933546)
- Levodopa promotes the reaction [Oxidopamine results in increased expression of FOSB protein] (PMID 16095907)
- [Oxidopamine co-treated with Levodopa] results in increased expression of FOSB protein (PMID 15659429)
- [TH co-treated with GCH1] inhibits the reaction [[Oxidopamine co-treated with Levodopa] results in increased expression of FOSB protein] (PMID 15659429)
- 6-methyl-2-(phenylethynyl)pyridine inhibits the reaction [Levodopa promotes the reaction [Oxidopamine results in increased expression of GAD1 mRNA]] (PMID 19660528)
- Levodopa inhibits the reaction [Oxidopamine results in increased expression of GAD1 mRNA] (PMID 17241287)
- Levodopa promotes the reaction [Oxidopamine results in increased expression of GAD1 mRNA] (PMID 19660528)
- Levodopa promotes the reaction [Oxidopamine results in increased expression of GAD2 mRNA] (PMID 19660528)
- [TH co-treated with GCH1] inhibits the reaction [Levodopa promotes the reaction [Oxidopamine results in increased expression of PENK mRNA]] (PMID 15659429)
- [TH co-treated with GCH1] inhibits the reaction [[Oxidopamine co-treated with Levodopa] results in increased expression of PDYN mRNA] (PMID 15659429)
- salvin inhibits the reaction [Oxidopamine results in decreased expression of GCLC protein] (PMID 25446857)
- salvin inhibits the reaction [Oxidopamine results in decreased expression of GCLM protein] (PMID 25446857)
- GDNF protein affects the susceptibility to [Apomorphine co-treated with Oxidopamine] (PMID 11771942)
- GDNF protein affects the susceptibility to [Dextroamphetamine co-treated with Oxidopamine] (PMID 11771942)
- GDNF protein affects the susceptibility to Oxidopamine (PMID 11031079, 11312561, 12429192)
- GDNF protein affects the susceptibility to [Oxidopamine co-treated with Amphetamine] (PMID 11031079)
- GDNF protein affects the susceptibility to [Oxidopamine co-treated with Dextroamphetamine] (PMID 11312561)
- Resveratrol inhibits the reaction [Oxidopamine results in increased expression of GFAP protein] (PMID 34302886)
- Rosiglitazone promotes the reaction [Oxidopamine results in increased expression of GFAP protein] (PMID 22842585)
- 2-chloro-5-hydroxyphenylglycine affects the reaction [[GOPC protein affects the susceptibility to Oxidopamine] which affects the expression of TH protein] (PMID 33571554)
- 6-methyl-2-(phenylethynyl)pyridine affects the reaction [[GOPC protein affects the susceptibility to Oxidopamine] which affects the expression of TH protein] (PMID 33571554)
- GOPC protein affects the susceptibility to Oxidopamine (PMID 33571554)
- [GOPC protein affects the susceptibility to Oxidopamine] which affects the expression of TH protein (PMID 33571554)
- Levodopa inhibits the reaction [Oxidopamine results in decreased expression of GRIN1 protein alternative form] (PMID 16365282)
- Levodopa inhibits the reaction [Oxidopamine results in decreased expression of GRIN2B protein] (PMID 16365282)
- salvin inhibits the reaction [Oxidopamine results in decreased expression of GSR protein] (PMID 25446857)
- salvin inhibits the reaction [Oxidopamine results in decreased expression of GSTP1 protein] (PMID 25271104)
- MIR107 mRNA affects the reaction [Oxidopamine affects the expression of HES1 protein] (PMID 31778666)
- PDCD10 protein affects the reaction [MIR107 mRNA affects the reaction [Oxidopamine affects the expression of HES1 protein]] (PMID 31778666)
- 2-(4-morpholinyl)-8-phenyl-4H-1-benzopyran-4-one inhibits the reaction [Oxidopamine results in increased expression of HMOX1 protein] (PMID 21397656)
- [5,10,15,20-tetrakis(4-sulfonatophenyl)porphyrinato iron(III) chloride results in decreased abundance of Peroxynitrous Acid] inhibits the reaction [Oxidopamine results in increased expression of HMOX1 protein] (PMID 21397656)
- Acetylcysteine inhibits the reaction [Oxidopamine results in increased expression of HMOX1 protein] (PMID 21397656)
- N-(3-(aminomethyl)benzyl)acetamidine inhibits the reaction [Oxidopamine results in increased expression of HMOX1 protein] (PMID 21397656)
- U 0126 inhibits the reaction [Oxidopamine results in increased expression of HMOX1 protein] (PMID 21397656)
- Resveratrol inhibits the reaction [Oxidopamine results in increased expression of HSPA5 protein] (PMID 34302886)
- sodium bisulfide inhibits the reaction [Oxidopamine results in increased expression of HSPA5 protein] (PMID 33961902)
- stepholidine inhibits the reaction [Oxidopamine results in decreased expression of HTR1A mRNA] (PMID 18707801)
- Oxidopamine inhibits the reaction [Freund's Adjuvant results in increased expression of ICAM1] (PMID 20600813)
- Resveratrol inhibits the reaction [Oxidopamine results in increased expression of IL1B protein] (PMID 34302886)
- Dizocilpine Maleate inhibits the reaction [[Oxidopamine co-treated with Levodopa] results in increased expression of JUNB mRNA] (PMID 9890435)
- eticlopride affects the reaction [[Oxidopamine co-treated with Levodopa] results in increased expression of JUNB mRNA] (PMID 9890435)
- [Oxidopamine co-treated with Levodopa] results in increased expression of JUNB mRNA (PMID 9890435)
- Oxidopamine results in increased localization of and results in increased activity of JUNB protein (PMID 17368433)
- Oxidopamine results in increased phosphorylation of and results in increased activity of MAPK1 protein (PMID 21397656)
- Oxidopamine results in increased phosphorylation of and results in increased activity of MAPK3 protein (PMID 21397656)
- salvin inhibits the reaction [Oxidopamine results in increased phosphorylation of MAPK8 protein] (PMID 25446857)
- salvin inhibits the reaction [Oxidopamine results in increased phosphorylation of MAPK9 protein] (PMID 25446857)
- Oxidopamine results in increased cleavage of and results in decreased phosphorylation of MAPT protein (PMID 12686375)
- MIR107 mRNA affects the reaction [Oxidopamine affects the expression of NOTCH1 protein] (PMID 31778666)
- PDCD10 protein affects the reaction [MIR107 mRNA affects the reaction [Oxidopamine affects the expression of NOTCH1 protein]] (PMID 31778666)
- MT2A protein results in decreased susceptibility to Oxidopamine (PMID 14604781)
- NAIP protein results in decreased susceptibility to Oxidopamine (PMID 11553289)
- 2-(4-morpholinyl)-8-phenyl-4H-1-benzopyran-4-one inhibits the reaction [Oxidopamine results in increased expression of NFE2L2 protein] (PMID 21397656)
- 2-(4-morpholinyl)-8-phenyl-4H-1-benzopyran-4-one inhibits the reaction [Oxidopamine results in increased localization of NFE2L2 protein] (PMID 21397656)
- [Oxidopamine results in increased expression of NOS2 protein] which results in increased secretion of Nitrites (PMID 21397656)
- isoquercitrin inhibits the reaction [Oxidopamine results in decreased expression of NSF mRNA] (PMID 25129099)
- Levodopa inhibits the reaction [Oxidopamine results in decreased expression of NSF mRNA] (PMID 25129099)
- Rutin inhibits the reaction [Oxidopamine results in decreased expression of NSF mRNA] (PMID 25129099)
- isoquercitrin inhibits the reaction [Oxidopamine results in decreased expression of NSG1 mRNA] (PMID 25129099)
- Rutin inhibits the reaction [Oxidopamine results in decreased expression of NSG1 mRNA] (PMID 25129099)
- Emodin inhibits the reaction [Oxidopamine results in increased expression of OMA1 protein] (PMID 34971761)
- isoquercitrin inhibits the reaction [Oxidopamine results in decreased expression of OPA1 mRNA] (PMID 25129099)
- Levodopa inhibits the reaction [Oxidopamine results in decreased expression of OPA1 mRNA] (PMID 25129099)
- Rutin inhibits the reaction [Oxidopamine results in decreased expression of OPA1 mRNA] (PMID 25129099)
- [4-phenylbutyric acid results in increased expression of PARK7 protein] which results in decreased susceptibility to Oxidopamine (PMID 21372141)
- isoquercitrin inhibits the reaction [Oxidopamine results in increased expression of PARK7 mRNA] (PMID 25129099)
- Levodopa inhibits the reaction [Oxidopamine results in increased expression of PARK7 mRNA] (PMID 25129099)
- Rutin inhibits the reaction [Oxidopamine results in increased expression of PARK7 mRNA] (PMID 25129099)
- 5,10,15,20-tetrakis(4-sulfonatophenyl)porphyrinato iron(III) chloride inhibits the reaction [Oxidopamine results in increased activity of PARP1 protein] (PMID 21397656)
- salvin inhibits the reaction [Oxidopamine results in increased cleavage of PARP1 protein] (PMID 25446857)
- 6-methyl-2-(phenylethynyl)pyridine inhibits the reaction [[Oxidopamine co-treated with Levodopa] results in increased expression of PDYN mRNA] (PMID 19660528)
- Corticosterone inhibits the reaction [[Oxidopamine co-treated with Levodopa] results in increased expression of PDYN mRNA] (PMID 18687386)
- IEM 1460 inhibits the reaction [[Oxidopamine co-treated with Levodopa] results in increased expression of PDYN mRNA] (PMID 20456008)
- [Levodopa co-treated with Oxidopamine] results in increased expression of PDYN mRNA (PMID 17219962, 17329435, 19118628)
- Levodopa inhibits the reaction [Oxidopamine results in decreased expression of PDYN mRNA] (PMID 17241287)
- [Oxidopamine co-treated with Levodopa] results in increased expression of PDYN mRNA (PMID 15659429, 18687386, 19660528)
- [Oxidopamine co-treated with Levodopa] results in increased expression of PDYN protein (PMID 7477882)
- Corticosterone inhibits the reaction [[Oxidopamine co-treated with Levodopa] results in increased expression of PENK mRNA] (PMID 18687386)
- IEM 1460 inhibits the reaction [Levodopa promotes the reaction [Oxidopamine results in increased expression of PENK mRNA]] (PMID 20456008)
- Isradipine inhibits the reaction [Oxidopamine results in increased expression of PENK mRNA] (PMID 18947822)
- [Levodopa co-treated with Oxidopamine] results in increased expression of PENK mRNA (PMID 19118628)
- Levodopa promotes the reaction [Oxidopamine results in increased expression of PENK mRNA] (PMID 15659429, 17329435, 20456008)
- [Oxidopamine co-treated with Levodopa] results in increased expression of PENK mRNA (PMID 15065221, 18687386)
- S 33084 inhibits the reaction [[Levodopa co-treated with Oxidopamine] results in increased expression of PENK mRNA] (PMID 19118628)
- Levodopa promotes the reaction [Oxidopamine results in increased expression of POMC protein] (PMID 16325000)
- isoquercitrin inhibits the reaction [Oxidopamine results in increased expression of PPID mRNA] (PMID 25129099)
- Levodopa inhibits the reaction [Oxidopamine results in increased expression of PPID mRNA] (PMID 25129099)
- Rutin inhibits the reaction [Oxidopamine results in increased expression of PPID mRNA] (PMID 25129099)
- [Oxidopamine co-treated with Levodopa] affects the phosphorylation of PPP1R1B protein (PMID 17188499)
- benzoylcarbonyl-aspartyl-glutamyl-valyl-aspartyl-fluoromethyl ketone inhibits the reaction [Oxidopamine results in increased cleavage of and results in increased activity of PRKCD protein] (PMID 21846476)
- Oxidopamine results in increased cleavage of and results in increased activity of PRKCD protein (PMID 21846476)
- PRKCD protein results in increased susceptibility to Oxidopamine (PMID 21846476)
- isoquercitrin inhibits the reaction [Oxidopamine results in increased expression of PRKN mRNA] (PMID 25129099)
- Levodopa inhibits the reaction [Oxidopamine results in increased expression of PRKN mRNA] (PMID 25129099)
- Rutin inhibits the reaction [Oxidopamine results in increased expression of PRKN mRNA] (PMID 25129099)
- Resveratrol inhibits the reaction [Oxidopamine results in decreased activity of PRSS1 protein] (PMID 34302886)
- Rosiglitazone inhibits the reaction [Oxidopamine results in increased expression of PTGS2 protein] (PMID 22842585)
- [Levodopa co-treated with Oxidopamine] affects the expression of RASGRP1 mRNA (PMID 19171906)
- [Levodopa co-treated with Oxidopamine] affects the expression of RASGRP1 protein (PMID 19171906)
- Oxidopamine results in increased localization of and results in increased activity of RELA protein (PMID 17368433)
- SN50 peptide inhibits the reaction [Oxidopamine results in increased localization of RELA protein] (PMID 17368433)
- SHH protein modified form affects the susceptibility to [Apomorphine co-treated with Oxidopamine] (PMID 11771942)
- SHH protein modified form affects the susceptibility to [Dextroamphetamine co-treated with Oxidopamine] (PMID 11771942)
- Resveratrol inhibits the reaction [Oxidopamine results in decreased expression of SLC18A2 protein] (PMID 34302886)
- [Levodopa co-treated with Oxidopamine] results in increased expression of SLC1A2 mRNA (PMID 17329435)
- Resveratrol inhibits the reaction [Oxidopamine results in increased expression of SLC6A3 protein] (PMID 34302886)
- SLC6A3 protein results in increased susceptibility to Oxidopamine (PMID 10881039)
- [Oxidopamine co-treated with Levodopa] results in increased expression of SLC6A4 protein (PMID 20882603)
- salvin inhibits the reaction [Oxidopamine results in decreased expression of SOD1 protein] (PMID 25446857)
- isoquercitrin inhibits the reaction [Oxidopamine results in increased expression of STUB1 mRNA] (PMID 25129099)
- Levodopa inhibits the reaction [Oxidopamine results in increased expression of STUB1 mRNA] (PMID 25129099)
- Resveratrol inhibits the reaction [Oxidopamine results in decreased expression of SYP protein] (PMID 34302886)
- 3-methyladenine inhibits the reaction [Oxidopamine results in decreased expression of TH protein] (PMID 28802652)
- Drugs, Chinese Herbal inhibits the reaction [Levodopa promotes the reaction [Oxidopamine results in decreased expression of TH mRNA]] (PMID 12585172)
- isoquercitrin promotes the reaction [Oxidopamine results in decreased expression of TH mRNA] (PMID 25129099)
- Levodopa inhibits the reaction [Oxidopamine results in decreased expression of TH mRNA] (PMID 25129099)
- Levodopa promotes the reaction [Oxidopamine results in decreased expression of TH mRNA] (PMID 12585172)
- MDL 201053 inhibits the reaction [Oxidopamine results in decreased expression of TH protein] (PMID 28802652)
- Resveratrol inhibits the reaction [Oxidopamine results in decreased expression of TH protein] (PMID 34302886)
- Rosiglitazone inhibits the reaction [Oxidopamine results in decreased expression of TH protein] (PMID 22842585)
- Rutin inhibits the reaction [Oxidopamine results in decreased expression of TH mRNA] (PMID 25129099)
- salvin inhibits the reaction [Oxidopamine results in decreased expression of TH protein] (PMID 25446857)
- Tea inhibits the reaction [Oxidopamine results in decreased expression of TH mRNA] (PMID 16480889)
- Tea inhibits the reaction [Oxidopamine results in decreased expression of TH protein] (PMID 16480889)
- Resveratrol inhibits the reaction [Oxidopamine results in increased expression of TNF protein] (PMID 34302886)
- Rosiglitazone inhibits the reaction [Oxidopamine results in increased expression of TNF protein] (PMID 22842585)
- SN50 peptide inhibits the reaction [Oxidopamine results in increased expression of TP53 protein] (PMID 17368433)
- [Levodopa co-treated with Oxidopamine] results in increased expression of TRH mRNA (PMID 21085660)
- [Levodopa co-treated with Oxidopamine] results in increased expression of TRH protein (PMID 21085660)
- isoquercitrin inhibits the reaction [Oxidopamine results in increased expression of UCHL1 mRNA] (PMID 25129099)
- Levodopa inhibits the reaction [Oxidopamine results in increased expression of UCHL1 mRNA] (PMID 25129099)
- Rutin inhibits the reaction [Oxidopamine results in increased expression of UCHL1 mRNA] (PMID 25129099)

Effects on cell and tissue processes:
- [Oxidopamine results in decreased positive regulation of protein kinase B signaling] which results in decreased activation of protein kinase B activity, in Substantia Nigra, Neurons (PMID 28802652)
- [[Oxidopamine results in increased positive regulation of reactive oxygen species biosynthetic process] which results in increased positive regulation of protein kinase B signaling] which results in increased activation of protein kinase B activity, in Substantia Nigra, Neurons (PMID 28802652)
- [[Oxidopamine results in increased positive regulation of reactive oxygen species biosynthetic process] which results in increased positive regulation of protein kinase B signaling] which results in increased AMP-activated protein kinase activity, in Substantia Nigra, Neurons (PMID 28802652)
- Oxidopamine results in increased AMPA selective glutamate receptor signaling pathway, in Pars Compacta (PMID 34958835)
- Aphidicolin inhibits the reaction [Oxidopamine results in increased apoptotic DNA fragmentation], in PC12 Cells (PMID 9694399)
- Ascorbic Acid inhibits the reaction [Oxidopamine results in increased apoptotic DNA fragmentation], in PC12 Cells (PMID 9694399)
- Colchicine inhibits the reaction [Oxidopamine results in increased apoptotic DNA fragmentation], in PC12 Cells (PMID 9694399)
